N-((5-(3-(4,6-difluoro-1H-benzimidazol-2-yl)-1H-indazol-5-yl)-4-methylpyridin-3-yl)methyl)ethanamine
Rattus norvegicus, Comparative Toxicogenomics Database, MeSH C533671

N-((5-(3-(4,6-difluoro-1H-benzimidazol-2-yl)-1H-indazol-5-yl)-4-methylpyridin-3-yl)methyl)ethanamine results in increased expression of mRNA:
- Mir182, Mir96 (PMID 24114799)

Effects on cell and tissue processes:
- N-((5-(3-(4,6-difluoro-1H-benzimidazol-2-yl)-1H-indazol-5-yl)-4-methylpyridin-3-yl)methyl)ethanamine results in increased inflammatory response, in Eye, Vitreous Body (PMID 24114799)
